Leflunomide
Mus musculus, Comparative Toxicogenomics Database, MeSH D000077339

Leflunomide results in decreased expression of mRNA:
- Actn3, Ager, Arid4b, Atp11c, Bri3, Cacna2d1, Calm3, Cbln1, Cpne1, Cyb5d2, Cyp26b1, Doc2b, Eif4g3, Fdft1, Gas5, Gdap1l1, Glcci1, Gpd1, Hdgfl1, Hexim2, Hkdc1, Hmgcs1, Hs6st2, Hsf5, Id4, Idh1, Idi1, Ildr2, Ints12, Ints6, Irgq, Irs1, Itga4, Kcne3, Klf12, Klhl40, Ldlr, Lingo2, Loxl1, Lrrc14, Mab21l1, Magi1, Mllt3, Msmo1, Mvd, Myb, Myod1, Ndrg4, Nek2, Nfia, Nfkbie, Nipbl, Nkrf, Pcdh7, Pex12, Picalm, Ppp1r10, Ppp4r2, Prokr2, Rad51c, Rgs16, Rpl3, Rpl41, Rps10, Rps17, Rps9, Ryr1, Scaf8, Snora65, Snord22, Sos1, Sox5, Sqle, Srf, Srsf2, St7l, Taf1d, Tnfsf13, Tubb2b, Ubap1, Zfp113, Zfp558 (PMID 19751817)
- Chil3, Retnla (PMID 26699812)

Leflunomide results in increased expression of mRNA:
- Arap2, Ass1, C3ar1, Ccdc69, Ccnl1, Chd9, Copg2os2, Cpt1a, Dbil5, Ddit4l, Diaph3, Edn1, Eif6, Emb, Eya4, Fgf2, Gabbr1, Gbx2, Gja1, H2bc18, Hspbap1, Igf1, Kcnj15, Lhfpl3, Lhx8, Lpxn, Lrfn5, Mllt10, Ms4a6b, Mtus1, Mycn, Otud4, Pcf11, Pcp2, Phlda3, Phtf2, Pkp2, Prss23, Psrc1, Ptprv, Pvt1, Rcsd1, Rdh9, Rnf17, Rps13, Rps15a, Saa1, Scrg1, Shh, Slc19a2, Socs2, Sp5, St14, Tnfrsf11b, Tpcn2, Trim66, Tssk4, Ttc14, Ube2w, Ubfd1, Xkr6, Zmat3 (PMID 19751817)
- Tnf (PMID 26699812)

Leflunomide results in decreased phosphorylation of protein:
- Stat6 (PMID 26699812)

Interactions in context:
- Leflunomide inhibits the reaction [[Selenium co-treated with IL4 protein] results in increased activity of ARG1 protein] (PMID 21775527)
- Leflunomide affects the reaction [Asbestos, Serpentine affects the expression of CHIL3 mRNA] (PMID 26699812)
- [Leflunomide co-treated with COL2A1 protein] results in increased expression of FOXP3 mRNA (PMID 26640276)
- [Leflunomide co-treated with COL2A1 protein] results in increased expression of IL10 protein (PMID 26640276)
- Leflunomide inhibits the reaction [COL2A1 protein results in increased expression of IFNG protein] (PMID 26640276)
- Leflunomide inhibits the reaction [COL2A1 protein results in increased expression of IL17A protein] (PMID 26640276)
- Leflunomide inhibits the reaction [COL2A1 protein results in increased expression of IL1B protein] (PMID 26640276)
- Leflunomide inhibits the reaction [COL2A1 protein results in increased expression of IL6 protein] (PMID 26640276)
- Leflunomide inhibits the reaction [COL2A1 protein results in increased expression of RORC mRNA] (PMID 26640276)
- Leflunomide inhibits the reaction [COL2A1 protein results in increased expression of TNF protein] (PMID 26640276)
- Leflunomide inhibits the reaction [IL4 protein results in increased phosphorylation of STAT6 protein] (PMID 26699812)
- Leflunomide promotes the reaction [IL4 protein results in increased expression of TNF mRNA] (PMID 26699812)
- Leflunomide inhibits the reaction [Asbestos, Serpentine results in increased expression of KDM6B mRNA] (PMID 26699812)
- Leflunomide affects the reaction [Asbestos, Serpentine affects the expression of RETNLA mRNA] (PMID 26699812)
- Leflunomide inhibits the reaction [Asbestos, Serpentine results in increased phosphorylation of STAT6 protein] (PMID 26699812)
- Leflunomide affects the reaction [Asbestos, Serpentine affects the expression of TNF mRNA] (PMID 26699812)

Effects on cell and tissue processes:
- Leflunomide inhibits the reaction [enterotoxin B, staphylococcal results in increased apoptotic process], in T-Lymphocytes, Cells, Cultured (PMID 7871569)
- Leflunomide inhibits the reaction [IL4 protein results in decreased histone H3-K27 trimethylation], in Macrophages, Cell Nucleus (PMID 26699812)
- Leflunomide results in increased histone H3-K27 trimethylation, in Macrophages, Cell Nucleus (PMID 26699812)
- Leflunomide inhibits the reaction [SOD1 protein results in increased hydrogen peroxide biosynthetic process], in Bone Marrow, Macrophages, Cells, Cultured (PMID 26699812)
- Leflunomide results in decreased hydrogen peroxide biosynthetic process, in Bone Marrow, Macrophages, Cells, Cultured (PMID 26699812)
